MNXR202765: reaction in the MetaNetX namespace

Reaction: (1-deoxy-D-fructos-1-yl)amine + H2O2 + 6-amino-2-oxohexanoate = N(2)-(1-deoxy-beta-D-fructopyranos-1-yl)-L-lysine + O2 + H2O
Mass and charge balanced.
Compounds:
- (1-deoxy-D-fructos-1-yl)amine (MNXM1409476; chebi:228165), C6H14NO5, charge 1, SMILES [NH3+]CC(=O)[C@@H](O)[C@H](O)[C@H](O)CO
- H2O2 (MNXM732620; chebi:16240), H2O2, charge 0, SMILES [H]OO[H]
- 6-amino-2-oxohexanoate (MNXM916; chebi:58183), C6H11NO3, charge 0, SMILES [NH3+]CCCCC(=O)C(=O)[O-]
- N(2)-(1-deoxy-beta-D-fructopyranos-1-yl)-L-lysine (MNXM1409478; chebi:228167), C12H25N2O7, charge 1, SMILES [NH3+]CCCC[C@H]([NH2+]C[C@@]1(O)OC[C@@H](O)[C@@H](O)[C@@H]1O)C(=O)[O-]
- O2 (MNXM735438; chebi:15379), O2, charge 0, SMILES O=O
- H2O (WATER; mnx:WATER), H2O, charge 0, SMILES [H]O[H]

The same reaction in each source database:
- Rhea 77891: N(2)-(1-deoxy-beta-D-fructopyranos-1-yl)-L-lysine + O2 + H2O = (1-deoxy-D-fructos-1-yl)amine + 6-amino-2-oxohexanoate + H2O2
